MNXR207110: reaction in the MetaNetX namespace

Reaction: (R)-3-Hydroxybutanoyl-ACP (MNXM1563631) + NADP(+) (MNXM5) = Acetoacetyl-ACP (MNXM1563636) + NADPH (MNXM738702)
Not balanced or not checked.
Compounds:
- (R)-3-Hydroxybutanoyl-ACP (MNXM1563631; vmhM:HC01321), C4H7O2S*, charge 0, SMILES [*]SC(=O)C[C@@H](C)O
- NADP(+) (MNXM5; chebi:58349), C21H25N7O17P3, charge -3, SMILES NC(=O)C1=CC=C[N+]([C@@H]2O[C@H](COP(=O)([O-])OP(=O)([O-])OC[C@H]3O[C@@H](N4C=NC5=C4N=CN=C5N)[C@H](OP(=O)([O-])[O-])[C@@H]3O)[C@@H](O)[C@H]2O)=C1
- Acetoacetyl-ACP (MNXM1563636; vmhM:HC01587), C4H5O2S*, charge 0, SMILES [*]SC(=O)CC(C)=O
- NADPH (MNXM738702; chebi:57783), C21H26N7O17P3, charge -4, SMILES NC(=O)C1=CN([C@@H]2O[C@H](COP(=O)([O-])OP(=O)([O-])OC[C@H]3O[C@@H](N4C=NC5=C4N=CN=C5N)[C@H](OP(=O)([O-])[O-])[C@@H]3O)[C@@H](O)[C@H]2O)C=CC1

The same reaction in each source database:
- VMH r0691: Nicotinamide adenine dinucleotide phosphate + (R)-3-Hydroxybutanoyl-ACP => h + Nicotinamide adenine dinucleotide phosphate - reduced + Acetoacetyl-ACP
